Pathway figure: Regulatory role of lactate in the pathology of stroke and the mechanisms involved
Paper: Beyond Fuel: Exercise-Induced Lactate as a Metabolic-Epigenetic Regulator in Central Nervous System Health and Disease. Boyi Zong, et al. Biomolecules. 2026 Jan;16(1). PMC12838923, F4
Text mining of the figure suggests these Homo sapiens genes: HK2, GPI, LCP1, NCOA4, NDRG2, LDHA, CD86, HMGB1, CCL7

Caption: The regulatory role of lactate in the pathology of stroke and the mechanisms involved. (A) In astrocytes, OGD instigated a rapid escalation in intracellular Ca2+, ultimately resulting in cell death and the onset of pro-inflammatory alterations. Lactate has been demonstrated to provide astrocytes with protection against these deleterious effects, and this protection is accompanied by the inhibition of glycolysis and the activation of respiration [112]. In addition, lactate has been shown to inhibit the OGD-induced ubiquitination of NDRG2 in reactive astrocytes, thereby maintaining its stable expression and preventing its abnormal elevation [203]. Furthermore, lactate enhanced the expression of TREK1 in astrocytes during ischemia through the PKA pathway. These TREK1 channels have been demonstrated to contribute to neuroprotection by enhancing potassium buffering and promoting glutamate clearance in astrocytes [206]. (B) In neurons, lactate has been observed to regulate OGD-induced abnormalities in intracellular Ca2+ levels [112] and to facilitate the lactylation of histone proteins such as H3K18la, which may regulate pyroptosis by targeting HMGB1 [209]. Furthermore, lactylation of non-histone proteins, such as LCP1 and NCOA4, was found to be involved in the regulation of apoptosis and ferritinophagy [217,218]. (C) In microglia, activation of GPR81 reduced the inflammatory response during OGD, although the downstream signaling pathways remained unknown [111]. Lactate has also been observed to activate the CCL7/NF-κB signaling pathway via HIF-1α, leading to the downregulation of inflammatory genes during OGD/R [114,115]. This figure was created using BioRender (https://app.biorender.com/, accessed on 24 November 2025). Abbreviations: ↑, increase or activation; ⊥, decrease or inhibition; ⇢, a brief presentation of the facilitation mechanism; ?, the molecular signal has not been confirmed. 3,5-DHBA, 3,5-dihydroxybenzoic acid; ATP, adenosine triphosphate; CCL7, chemokine (C-C motif) ligand 7; CD, cluster of differentiation; c-Jun, Jun oncogene; GPR81, G protein-coupled receptor 81; IL-6, interleukin 6; LCP1, lymphocyte cytosolic protein 1; MCT, monocarboxylate transporters; NCOA4, nuclear receptor coactivator 4; NDRG2, N-myc downstream regulated gene 2; NF-κB, nuclear factor κB; OGD/R, oxygen-glucose deprivation/reoxygenation; PKA, protein kinase A; TNF-α, tumor necrosis factor α; TREK1, TWIK-related K+ channel 1
